KRTAP5-11 (Homo sapiens): relations recorded in Comparative Toxicogenomics Database

KRTAP5-11 is affected by Resveratrol [PMID 23557933]; benzo[a]pyrene [PMID 27901495, 30157460]; valproic acid [PMID 29154799].